MNXR143146: Transport of Glycylphenylalanine by the apical PEPT1 amino acid transporters across the brush border cells of the enterocytes of the intestine and renal cells

Reaction: PMF (MNXM01) [side 1] + glycyl-DL-phenylalanine (MNXM739788) [side 1] = PMF (MNXM01) [side 2] + glycyl-DL-phenylalanine (MNXM739788) [side 2]
Mass and charge balanced. Transport between compartments.
Compounds:
- PMF (MNXM01; mnx:PMF), H, charge 1, SMILES [H+]
- glycyl-DL-phenylalanine (MNXM739788; chebi:137014), C11H14N2O3, charge 0, SMILES NCC(=O)NC(CC1=CC=CC=C1)C(=O)O

The same reaction in each source database:
- BiGG GLYPHEPEPT1tc (Transport of Glycylphenylalanine by the apical PEPT1 amino acid transporters across the brush border cells of the enterocytes of the intestine and renal cells): H+ [cytosol] + Glycylphenylalanine [cytosol] = H+ [extracellular] + Glycylphenylalanine [extracellular]
- VMH GLYPHEPEPT1tc: h [extracellular] + Glycylphenylalanine [extracellular] => h [cytosol] + Glycylphenylalanine [cytosol]
